Reaction: Acceptor + Hydrazine <-> Reduced acceptor + Nitrogen (SABIO-RK)
Pathways: Metabolic pathways; Microbial metabolism in diverse environments; Nitrogen metabolism
KEGG Reaction: R07174